COX14: pathway-derived functional interactions
Reactome functional interaction network. Organism: Homo sapiens.

COX14 is acted on by [activation] HIGD1A, HIGD2A, RAB5IF.
COX14 is acted on by [catalysis, same complex, shared input] COA3.
COX14 is acted on by [catalysis] COA5, COQ10A, COQ10B, COX11, COX15, COX16, COX19, SCO1, SCO2.
COX14 is functionally linked, without direction, to [same complex, shared input] COX4I1, COX4I2, COX5A, COX6C, COX7B, COX7C, COX8A, COX8C, MT-CO1, MT-CO2, TIMM21.
COX14 is functionally linked, without direction, to [same complex] CMC1, COA1, SMIM20, SURF1.
COX14 is functionally linked, without direction, to [same reaction] PET100, PET117, PNKD, TACO1, TMEM223.
COX14 is functionally linked, without direction, to [shared input] COX17, COX6A1, COX6A2, COX6B1, COX6B2, COX7A1, COX7A2, COX7A2L, MT-CO3, NDUFA4.